Cockayne syndrome
KEGG disease H00076
Category: Neurodegenerative disease

Cockayne syndrome (CS) is a rare recessive disorder characterized by progressive multisystem abnormalities such as postnatal growth deficiency, progressive pigmentary retinopathy, sensorineural hearing loss, dental caries and neurological degeneration. CS has thus been classified as a segmental premature-aging syndrome. Two complementation groups (CSA and CSB) have been identified so far in CS cases. CSA caused by mutation in the gene encoding the group 8 excision-repair cross-complementing protein (ERCC8) is early childhood onset in the second year of life. CSB caused by mutation in the ERCC6 gene is late childhood onset with mild symptoms. ERCC8 encodes a Walker domain (WD)-repeat protein involved in the transcription-coupled repair system of the actively transcribed DNA. ERCC6 protein is at the interface of transcription and DNA repair and is involved in transcription-coupled and global genome-DNA repair, as well as in general transcription.

[Genes]
- (CSA) ERCC8 (ERCC excision repair 8, CSA ubiquitin ligase complex subunit)
- (CSB) ERCC6 (ERCC excision repair 6, chromatin remodeling factor)
- (XPB/CS) ERCC3 (ERCC excision repair 3, TFIIH core complex helicase subunit)
- (XPF/CS) ERCC4 (ERCC excision repair 4, endonuclease catalytic subunit)
- (XPG/CS) ERCC5 (ERCC excision repair 5, endonuclease)

[Pathways]
- Nucleotide excision repair (hsa03420)

[Networks]
- Nucleotide excision repair (nt06502)
- Interstrand crosslink repair (nt06508)

[Parent group]
- Disorders of nucleotide excision repair

[Subgroups]
- Xeroderma pigmentosum/ Cockayne syndrome

[Classification]
- Human diseases in ICD-11 classification > 20 Developmental anomalies > Multiple developmental anomalies or syndromes > LD2B  Syndromes with premature ageing appearance as a major feature
- Pathway-based classification of diseases > Replication, repair and transcription > nt06502  Nucleotide excision repair
- Pathway-based classification of diseases > Replication, repair and transcription > nt06508  Interstrand crosslink repair

[Comment]
- Some patients have the xeroderma pigmentosum (XP)/CS complex. [DS:H01428]

[Cross-references]
- ICD-11: LD2B
- MeSH: D003057
- OMIM: 216400 133540

[References]
- Frosina G. The current evidence for defective repair of oxidatively damaged DNA in Cockayne syndrome. Free Radic Biol Med 43:165-77 (2007) doi:10.1016/j.freeradbiomed.2007.04.001
- Kleppa L et al. A novel splice site mutation in the Cockayne syndrome group A gene in two siblings with Cockayne syndrome. Neuroscience 145:1397-406 (2007) PMID:17084038 [ERCC8]
- Licht CL et al. Cockayne syndrome group B cellular and biochemical functions. Am J Hum Genet 73:1217-39 (2003) PMID:14639525 [ERCC6]
- Oh KS et al. Phenotypic heterogeneity in the XPB DNA helicase gene (ERCC3): xeroderma pigmentosum without and with Cockayne syndrome. Hum Mutat 27:1092-103 (2006) PMID:16947863 [ERCC3]
- Kashiyama K et al. Malfunction of nuclease ERCC1-XPF results in diverse clinical manifestations and causes Cockayne syndrome, xeroderma pigmentosum, and Fanconi anemia. Am J Hum Genet 92:807-19 (2013) PMID:23623389 [ERCC4]
- Vermeulen W et al. Xeroderma pigmentosum complementation group G associated with Cockayne syndrome. Am J Hum Genet 53:185-92 (1993) PMID:8317483 [ERCC5]
